Reaction: 2 H2O + NADP+ + (S)-Canadine <-> H+ + NADPH + O2 + 5,8,13,13a-Tetrahydrocolumbamine (SABIO-RK)

Coptis japonica: (S)-canadine synthase (EC 1.14.19.68), CYP719A1 (Q948Y1). Source: Molecular cloning and characterization of CYP719, a methylenedioxy bridge-forming enzyme that belongs to a novel P450 family, from cultured Coptis japonica cells (PMID 12732624).
  O2 + 5,8,13,13a-Tetrahydrocolumbamine + NADPH => NADP+ + H2O + (S)-Canadine; rate law Michaelis-Menten; recombinant; pH 7.6, 30 °C; Km(5,8,13,13a-Tetrahydrocolumbamine) 2.69e-07 ± 3e-09 M, concentration(5,8,13,13a-Tetrahydrocolumbamine) 5e-06 M, concentration(NADPH) 0.0005 M, Vmax 0.031 ± 0.001667 mol s^-1 mol^-1
  O2 + NADPH + 5,8,13,13a-Tetrahydrocolumbamine => H2O + (S)-Canadine + NADP+; inhibited by (S)-Scoulerine; rate law Competitive inhibition; recombinant; pH 7.6, 30 °C; Ki((S)-Scoulerine) 1.21e-05 ± 2.2e-06 M, concentration(NADPH) 0.0005 M, Km(5,8,13,13a-Tetrahydrocolumbamine) 2.69e-07 ± 3e-09 M, concentration(5,8,13,13a-Tetrahydrocolumbamine) 5e-06 M